Pathway figure: Top causal network explaining observed gene expression differences
Paper: Combined HER3-EGFR score in triple-negative breast cancer provides prognostic and predictive significance superior to individual biomarkers. Angela Ogden, et al. Sci Rep. 2020;10:3009. PMC7033213, Figure 3
Candidate Homo sapiens genes, from OCR of the figure and alias matching: CASP3, CASP8, EGFR, GAPDH, SMAD3, TXN, HIF1A, PARP1, NFKBIA

Caption: Top causal network explaining observed gene expression differences. Master regulator TXN is at the hub of the network, controlling upstream regulators of observed gene expression difference, including EGFR. Solid line: direct interaction; broken line: indirect interaction. Orange: Predicted activation; Blue: predicted inhibition. Causal network analysis was conducted using Ingenuity Pathway Analysis tools.
